PNU-282987
organism not stated, Comparative Toxicogenomics Database, MeSH C498513

Interactions in context:
- PNU-282987 binds to and results in increased activity of CHRNA7 protein (PMID 21051662, 21715663)
